Relations of Homo sapiens PRP4K in Comparative Toxicogenomics Database, through Pathway Commons
Pathway Commons computed the links between genes from records about chemicals. Many just mean that two genes share a chemical or a treatment in the cited papers.

PRP4K has its state changed by AQP7 [PMID 11972053, 32406909]; AQP9 [PMID 11972053, 19341753, 32406909]; AS3MT [PMID 28537708, 32406909]; CTSL [PMID 23968587, 32406909]; GSTO1 [PMID 16930657, 32406909]; PNP [PMID 12928150, 19248796, 32406909]; SLCO1B1 [PMID 16479312, 32406909].
PRP4K is affected by 2,2',4,4'-Tetrabromodiphenyl ether [PMID 31675489]; CGP 52608 [PMID 28238834]; FR900359 [PMID 37730182]; Selenium [PMID 19244175]; Vincristine [PMID 23649840]; aristolochic acid A [PMID 33212167]; arsenite(3-) [PMID 32406909]; benzo[a]pyrene diol epoxide I [PMID 20018196, 26238291]; bisphenol A [PMID 29275510]; caffeine [PMID 35688186]; coumarin [PMID 35688186]; dicrotophos [PMID 28302478]; diethylstilbestrol [PMID 36621641]; formaldehyde [PMID 20655997]; indometacin [PMID 16984733]; ivermectin [PMID 32959892]; lipopolysaccharide [PMID 28070326]; methyl methanesulfonate [PMID 23649840]; ochratoxin A [PMID 22124623]; paracetamol [PMID 21420995]; piroxicam [PMID 21858171]; quercetin [PMID 21632981]; raloxifene hydrochloride [PMID 16497877]; ribonucleotide; sunitinib [PMID 31533062].
PRP4K is affected by tamoxifen [PMID 15590111]; trichostatin A [PMID 28542535]; uranium atom [PMID 15672453]; urethane [PMID 28818685]; valproic acid [PMID 23179753, 25979313].
PRP4K is in a complex with G3BP1; RORA.